# Pyruvate dehydrogenase complex deficiency
KEGG disease H00072
Category: Inherited metabolic disorder

Pyruvate dehydrogenase complex deficiency is an autosomal or X-linked recessive disorder caused by deficient enzyme activity in the pyruvate dehydrogenase complex, resulting in deficiency of acetyl CoA and reduced synthesis of acetylcholine. This deficiency in newborns may lead to brain malformations. The PDH complex comprises three catalytic subunits, PDH (E1), dihydrolipoamide acetyltransferase (E2) and dihydrolipoamide dehydrogenase (E3), and two regulatory subunits, E1 kinase and phospho-E1-phosphatase, together with a sixth component, E3-binding protein, which is believed to play a role in the attachment of E3 to the E2 core.

[Genes]
* (PDHAD) PDHA1 (pyruvate dehydrogenase E1 subunit alpha 1)
* (PDHBD) PDHB (pyruvate dehydrogenase E1 subunit beta)
* (PDHDD) DLAT (dihydrolipoamide S-acetyltransferase)
* (PDHPD) PDP1 (pyruvate dehydrogenase phosphatase catalytic subunit 1)
* (PDHXD) PDHX (pyruvate dehydrogenase complex component X)
* (DLDD) DLD (dihydrolipoamide dehydrogenase)

[Pathways]
* Pyruvate metabolism (hsa00620)
* Glycolysis / Gluconeogenesis (hsa00010)

[Networks]
* Citrate cycle and pyruvate metabolism (nt06031)

[Subgroups]
* Pyruvate dehydrogenase E1-alpha deficiency
* Pyruvate dehydrogenase E1-beta deficiency
* Pyruvate dehydrogenase E2 deficiency
* Dihydrolipoamide dehydrogenase deficiency
* Pyruvate dehydrogenase phosphatase deficiency
* Pyruvate dehydrogenase E3-binding protein deficiency

[Classification]
* Human diseases in ICD-11 classification > 05 Endocrine, nutritional or metabolic diseases > Metabolic disorders > Inborn errors of metabolism > 5C53  Inborn errors of energy metabolism
* Pathway-based classification of diseases > Carbohydrate metabolism > nt06031  Citrate cycle and pyruvate metabolism

[Cross-references]
* ICD-11: 5C53.02
* MeSH: D015325

[References]
* Robinson BH. Lactic acidemia and mitochondrial disease. Mol Genet Metab 89:3-13 (2006) doi:10.1016/j.ymgme.2006.05.015
* Pithukpakorn M. Disorders of pyruvate metabolism and the tricarboxylic acid cycle. Mol Genet Metab 85:243-6 (2005) doi:10.1016/j.ymgme.2005.06.006
* Brown GK et al. Pyruvate dehydrogenase deficiency. J Med Genet 31:875-9 (1994) PMID:7853374
* Maj MC et al. Pyruvate dehydrogenase phosphatase deficiency: orphan disease or an under-diagnosed condition? Mol Cell Endocrinol 249:1-9 (2006) doi:10.1016/j.mce.2006.02.003
* Endo H et al. Defective gene in lactic acidosis: abnormal pyruvate dehydrogenase E1 alpha-subunit caused by a frame shift. Am J Hum Genet 44:358-64 (1989) PMID:2537010 [PDHAD]
* Brown RM et al. Mutations in the gene for the E1beta subunit: a novel cause of pyruvate dehydrogenase deficiency. Hum Genet 115:123-7 (2004) PMID:15138885 [PDHBD]
* Head RA et al. Clinical and genetic spectrum of pyruvate dehydrogenase deficiency: dihydrolipoamide acetyltransferase (E2) deficiency. Ann Neurol 58:234-41 (2005) PMID:16049940 [PDHDD]
* Maj MC et al. Pyruvate dehydrogenase phosphatase deficiency: identification of the first mutation in two brothers and restoration of activity by protein complementation. J Clin Endocrinol Metab 90:4101-7 (2005) PMID:15855260 [PDHPD]
* Aral B et al. Mutations in PDX1, the human lipoyl-containing component X of the pyruvate dehydrogenase-complex gene on chromosome 11p1, in congenital lactic acidosis. Am J Hum Genet 61:1318-26 (1997) PMID:9399911 [PDHXD]
* Liu TC et al. Identification of two missense mutations in a dihydrolipoamide dehydrogenase-deficient patient. Proc Natl Acad Sci U S A 90:5186-90 (1993) PMID:8506365 [DLDD]
